phosphatidylinositol-4,5-bisphosphate 4-phosphatase
KEGG ortholog K13085
Symbol: ipgD, sopB
EC: 3.1.3.78

[Reactions catalysed]
* 1-Phosphatidyl-D-myo-inositol 4,5-bisphosphate + H2O <=> 1-Phosphatidyl-1D-myo-inositol 5-phosphate + Orthophosphate (R08981)

[Pathways]
* Bacterial invasion of epithelial cells (map05100)
* Shigellosis (map05131)
* Salmonella infection (map05132)

[Networks]
* Salmonella (nt06181)
* Shigella (nt06182)
* Shigella IpgD to ARNO-ARF-ACTB_G signaling pathway (N01067)
* Salmonella SopB to ARNO-ARF-ACTB/G signaling pathway (N01129)
* Salmonella SopB to RhoA signaling pathway (N01130)
* Salmonella SopB to RhoG signaling pathway (N01133)
* Salmonella SopB to CDC42 signaling pathway (N01134)
* Salmonella SopB to Early endosomal fusion (N01303)
* Salmonella SopB to ANXA2-S100A10-regulated actin cytoskeleton (N01305)

[Functional classification]
* Enzymes > 3. Hydrolases > 3.1  Acting on ester bonds > 3.1.3  Phosphoric-monoester hydrolases > 3.1.3.78  phosphatidylinositol-4,5-bisphosphate 4-phosphatase

[References]
* Niebuhr K et al. Conversion of PtdIns(4,5)P(2) into PtdIns(5)P by the S.flexneri effector IpgD reorganizes host cell morphology. EMBO J 21:5069-78 (2002) doi:10.1093/emboj/cdf522
